ITM2A: innate immunity interactions
Curated in InnateDB. Organism: Homo sapiens.

RNF2 (RING1B) physically associates with ITM2A (physical association). coimmunoprecipitation, epithelial cell, prostate gland, PMID 24457600